Regulon: CueR regulon
Species: Thiobacillus denitrificans
Database: RegPrecise 3
Biological process: Copper resistance
Effector: Copper ion, (Cu+)
Regulator family: MerR
Regulator locus tag: Tbd_2267
Regulog: CueR - Various betaproteobacteria
Regulator type: Transcription factor
Regulation mode: activator (repressor)
Size: 2 genes in 1 operons
Method: comparative genomics reconstruction; positions are relative to the first gene's start codon

Regulated operons:
- copA-cueR. Site: ACCTTGCCATGATGGCAAGGT at -59 (score 6). Genes: copA (Tbd_2266): Copper-translocating P-type ATPase (EC 3.6.3.4); cueR (Tbd_2267): Copper-responsive transcriptional regulator, MerR family.
